Assembly of the 9+0 primary cilium

Organism: Homo sapiens
Source: Reactome R-HSA-9975921

This pathway describes primary cilium formation. The primary cilium is a sensory organelle that is required for the transduction of numerous external signals such as growth factors, hormones and morphogens, and an intact primary cilium is needed for signaling pathways mediated by Hh, WNT, calcium, G-protein coupled receptors and receptor tyrosine kinases, among others (reviewed in Goetz and Anderson, 2010; Berbari et al, 2009; Nachury, 2014). Unlike the motile cilia, which are generally present in large numbers on epithelial cells and are responsible for sensory function as well as wave-like beating motions, the primary cilium is a non-motile sensory organelle that is present in a single copy at the apical surface of most quiescent cells (reviewed in Hsiao et al, 2012). The primary cilium is a dynamic structure that undergoes continuous steady-state turnover of tubulin at the tip; as a consequence, the IFT machinery is required for cilium maintenance as well as biogenesis (reviewed in Bhogaraju et al, 2013; Hsiao et al, 2012; Li et al, 2012; Taschner et al, 2012; Sung and Leroux, 2013).
Evidence (PubMed): 19602418, 20395968, 23945166, 23351793, 25047619, 22118932, 24296415, 22389062

Part of: Cilium Assembly
Contains the pathways:
- Cargo trafficking to the periciliary membrane
- Anchoring of the basal body to the plasma membrane
- Intraflagellar transport

Participating genes (sub-pathways included) (187): ACTR1A, AHI1, AKAP9, ALMS1, ARF4, ARL13B, ARL3, ARL6, ASAP1, ATAT1, B9D1, B9D2, BBIP1, BBS1, BBS10, BBS12, BBS2, BBS4, BBS5, BBS7, BBS9, C2CD3, CC2D2A, CCP110, CCT2, CCT3, CCT4, CCT5, CCT8, CDK1, CDK5RAP2, CEP131, CEP135, CEP152, CEP162, CEP164, CEP192, CEP250, CEP290, CEP41, CEP43, CEP57, CEP63, CEP70, CEP72, CEP76, CEP78, CEP83, CEP89, CEP97, CETN2, CKAP5, CLASP1, CNGA2, CNGA4, CNGB1, CNTRL, CPAP, CSNK1D, CSNK1E, CYS1, DCTN1, DCTN2, DCTN3, DYNC1H1, DYNC1I2, DYNC2H1, DYNC2I1, DYNC2I2, DYNC2LI1, DYNLL1, DYNLL2, DYNLRB1, DYNLRB2, DYNLT2, DYNLT2B, DYNLT5, EXOC1, EXOC2, EXOC3, EXOC4, EXOC5, EXOC6, EXOC7, EXOC8, FBF1, GBF1, HAUS1, HAUS2, HAUS3, HAUS4, HAUS5, HAUS6, HAUS7, HAUS8, HDAC6, HSP90AA1, IFT122, IFT140, IFT172, IFT20, IFT22, IFT25, IFT27, IFT38, IFT43, IFT46, IFT52, IFT54, IFT56, IFT57, IFT70A, IFT70B, IFT74, IFT80, IFT81, IFT88, INPP5E, IQCB1, KIF17, KIF24, KIF3A, KIF3B, KIF3C, KIFAP3, LZTFL1, MAPRE1, MARK4, MCHR1, MKKS, MKS1, NDE1, NEDD1, NEK2, NINL, NPHP1, NPHP3, NPHP4, ODF2, OFD1, PAFAH1B1, PCM1, PCNT, PDE6D, PKD1, PKD2, PLK1, PLK4, PPP2R1A, PRKACA, PRKAR2B, RAB11A, RAB11FIP3, RAB3IP, RAB8A, RHO, RP2, RPGRIP1L, SCLT1, SDCCAG8, SEPTIN2, SFI1, SMO, SSNA1, SSTR3, TCP1, TCTN1, TCTN2, TCTN3, TMEM216, TMEM67, TNPO1, TRIP11, TTBK2, TTC21B, TTC8, TUBA1A, TUBA4A, TUBB, TUBB4A, TUBB4B, TUBG1, UNC119B, WDR19, WDR35, YWHAE, YWHAG